Organism: Escherichia coli (strain ATCC 8739 / DSM 1576 / NBRC 3972 / NCIMB 8545 / WDCM 00012 / Crooks)

Sub-pathway: protein N(6)-(lipoyl)lysine from octanoyl-[acyl-carrier-protein]
Step 1 of 2: Octanoyltransferase, gene lipB (EcolC_3015), UniProt B1IYH8, EC 2.3.1.181
  octanoyl-[ACP] + L-lysyl-[protein] = N(6)-octanoyl-L-lysyl-[protein] + holo-[ACP] + H(+) [RHEA:17665]
  Location: Cytoplasm
  Evidence for the pathway: by sequence model
Step 2 of 2: Lipoyl synthase, gene lipA (EcolC_3017), UniProt B1IYI0, EC 2.8.1.8
  [[Fe-S] cluster scaffold protein carrying a second [4Fe-4S](2+) cluster] + N(6)-octanoyl-L-lysyl-[protein] + 2 oxidized [2Fe-2S]-[ferredoxin] + 2 S-adenosyl-L-methionine + 4 H(+) = [[Fe-S] cluster scaffold protein] + N(6)-[(R)-dihydrolipoyl]-L-lysyl-[protein] + 4 Fe(3+) + 2 hydrogen sulfide + 2 5'-deoxyadenosine + 2 L-methionine + 2 reduced [2Fe-2S]-[ferredoxin] [RHEA:16585]
  Cofactors: [4Fe-4S] cluster
  Location: Cytoplasm
  Evidence for the pathway: by sequence model

Pathway: protein lipoylation via endogenous pathway (protein modification) in Escherichia coli (strain ATCC 8739 / DSM 1576 / NBRC 3972 / NCIMB 8545 / WDCM 00012 / Crooks).
